Astaxanthin ameliorates necroptosis through bisphenol-A exposure by regulating brain RIPK1/FADD/RIPK3/MLKL pathway in adult male rats
Astaxanthin ameliorates necroptosis through bisphenol-A exposure by regulating brain RIPK1/FADD/RIPK3/MLKL pathway in adult male rats. Mohammed Eleyan, et al. Environ Anal Health Toxicol. 2025 Sep;40(3). PMC12890327, F5

Graphic abstract of BPA-induced apoptosis, necroptosis and neurobehavioral deficient of brain of mature rats and the protective effect of ASX: it is proposed that BPA pass the cell membrane increase the ROS formation and cause lipid peroxidation (MDA) [36] this cause oxidative damage, depleting cellular antioxidants (GSH, GST, SOD &CAT), inhibition of AchE enzyme, increasing levels of neurotransmitters (dopamine, serotonin and norepinephrine) that responsible for anxiety behaviors [32]. ROS also cause DNA damage that activates p53 that declines anti-apoptotic Bcl-2 and enhances BAX that activate mitochondria to release cytochrome c then caspase-9 is activated that activates caspase-3 and then apoptosis process [44]. On the other hand, BPA induced increase of inflammatory cytokines that activates death receptors, activating RIPK1, RIPK3 and MLKL that activating programmed necrosis (necroptosis) [38]. Beside this RIPK1 extrinsic apoptosis pathway by activating FADD that in turn activates caspase cascade till caspase-3. ASX reverting this process by decreasing oxidative stress and inflammation [48]

Possible Homo sapiens genes, matched automatically to the figure's text: MLKL, RIPK3, RIPK1, FADD, CAT, BAX, ACHE
